Molybdopterin biosynthesis in Campylobacter jejuni subsp. jejuni serotype O:6 (strain 81116 / NCTC 11828)

Class: Cofactor biosynthesis

Member: GTP 3',8-cyclase, gene moaA (C8J_0158), UniProt A8FJX0, EC 4.1.99.22
  GTP + AH2 + S-adenosyl-L-methionine = (8S)-3',8-cyclo-7,8-dihydroguanosine 5'-triphosphate + 5'-deoxyadenosine + L-methionine + A + H(+) [RHEA:49576]
  Cofactors: [4Fe-4S] cluster
  Evidence for the pathway: by sequence model
Member: Cyclic pyranopterin monophosphate synthase, gene moaC (C8J_0229), UniProt A8FK41, EC 4.6.1.17
  (8S)-3',8-cyclo-7,8-dihydroguanosine 5'-triphosphate = cyclic pyranopterin phosphate + diphosphate [RHEA:49580]
  Function: Catalyzes the conversion of (8S)-3',8-cyclo-7,8-dihydroguanosine 5'-triphosphate to cyclic pyranopterin monophosphate (cPMP).
  Evidence for the pathway: by sequence model
